6-Hydroxy-3-succinoylpyridine (cpd20880) in ModelSEED biochemistry

formula C9H8NO4, charge -1, mass 195.0; SMILES O=C([O-])CCC(=O)c1ccc(=O)[nH]c1; InChIKey OMAJIMAYOJBLJF-UHFFFAOYSA-M

Synonyms: 4-(6-Hydroxypyridin-3-yl)-4-oxobutanoate; 4-(6-hydroxypyridin-3-yl)-4-oxobutanoate; 4-(6-hydroxypyridin-3-yl)-4-oxobutyrate; 6-hydroxy-3-succinoyl-pyridine; 6-hydroxy-3-succinyl-pyridine

KEGG C19631; MetaCyc CPD-14096; ChEBI 66893

Formed in:
- 2 H2O + 6-Hydroxypseudooxynicotine => 5 H+ + Methanamine + 6-Hydroxy-3-succinoylpyridine (rxn16313)
- H2O + 3-Succinoylpyridine + Acceptor <=> 6-Hydroxy-3-succinoylpyridine + Donor-H2 (rxn23368)
- H2O + NADP + 4-(6-hydroxy-pyridin-3-yl)-4-oxobutanal => NADPH + 2 H+ + 6-Hydroxy-3-succinoylpyridine (rxn47655)
Consumed in:
- H2O + 6-Hydroxy-3-succinoylpyridine <=> 4-Oxobutanoate + 2,5-Dihydroxypyridine (rxn16314, EC 3.7.1.-)
- NADH + O2 + 3 H+ + 6-Hydroxy-3-succinoylpyridine => H2O + NAD + 4-Oxobutanoate + 2,5-Dihydroxypyridine (rxn23367, EC 1.14.13.-)
- 2 NADH + O2 + 2 H+ + 6-Hydroxy-3-succinoylpyridine => H2O + 2 NAD + 4-Oxobutanoate + 2,5-Dihydroxypyridine (rxn39954, EC 1.14.13.163)